Source: MetaCyc pathway diagram

Processes:
1. guanosine + ATP => ADP + GMP + H+
   catalysed by: Gsk (needs or is activated by ATP, UMP, K+, Mg2+, CMP, dTMP) (inhibited by ADP, GMP, GTP, Cu2+, Zn2+, GDP); inosine kinase / guanosine kinase [mitochondrial intermembrane space] (needs or is activated by Mg2+ [mitochondrial intermembrane space], K+ [mitochondrial intermembrane space]) (inhibited by GTP [mitochondrial intermembrane space], GMP [mitochondrial intermembrane space], inosine [mitochondrial intermembrane space], GDP [mitochondrial intermembrane space])

This is the pathway guanine and guanosine salvage III

Identifier: PWY-6618
